RGR1 (SGD:S000004061)
Organism: Saccharomyces cerevisiae S288C
Type: Gene Ontology causal activity model

Annotated activities:
- RGR1 has RNA polymerase II-specific DNA-binding transcription factor binding; input TUP1 [physical interaction: PMID 11470794]
- RGR1 has TFIIB-class transcription factor binding [direct assay: PMID 27688401]
- RGR1 acts in negative regulation of transcription by RNA polymerase II [mutant phenotype: PMID 16452140]
- RGR1 acts in positive regulation of transcription by RNA polymerase II [mutant phenotype: PMID 16452140]
Other statements:
- RGR1 (part of core mediator complex) [direct assay: PMID 9891034]